MNXR198726: (2S)-2-amino-4-deoxychorismate:FMN oxidoreductase

Reaction: FMNH2 + 3 H(+) + 3-(1-carboxyvinyloxy)anthranilate = FMN + (2S)-2-amino-4-deoxychorismate
Mass and charge balanced.
EC numbers: 1.3.8.16 (2-amino-4-deoxychorismate dehydrogenase); 1.3.99.24 (Transferred entry: 1.3.8.16)

The same reaction in each source database:
- KEGG R09559 ((2S)-2-amino-4-deoxychorismate:FMN oxidoreductase): 2-Amino-2-deoxyisochorismate + FMN <=> 3-(1-Carboxyvinyloxy)anthranilate + Reduced FMN
- ModelSEED rxn16403 ((2S)-2-amino-4-deoxychorismate:FMN oxidoreductase; 2-amino-2-deoxyisochorismate dehydrogenase; 2-amino-4-deoxychorismate dehydrogenase; ADIC dehydrogenase; R09559; SgcG): FMN + 2-amino-2-deoxyisochorismic acid = H+ + FMNH2 + 3-(1-Carboxyvinyloxy)anthranilate
